2-Nitropropane degradation pathway (EAWAG Biocatalysis/Biodegradation Database)

2-Nitropropane is a clear, colorless liquid with a mild, fruity odor, that can cause acute liver damage (Borges et al., 2006). The primary routes of potential human exposure to 2-nitropropane are inhalation, ingestion, and skin contact.
This pathway is based on the biodegradation carried out by fungal organisms (Gorlatova et al., 1998).
Organisms known to start this pathway: Fusarium oxysporum; Neurospora crassa; Williopsis saturnus var. mrakii; Xanthobacter sp. Py2.

Reactions in order from the starting compound:
1. 2-nitropropane dioxygenase (EC 1.7.3.1): 2-Nitropropane (CC(C)[N+]([O-])=O) + H2O + O2 => Acetone (CC(C)=O) + HNO2 + H2O2; rule bt0086: primary Nitroalkane to Aldehyde + Nitrite; reference: Gorlatova N, Tchorzewski M, Kurihara T, Soda K, Esaki N. Appl Environ Microbiol (1998) 64(3): 1029-33.

Text map:
                  2-Nitropropane
                 Neurospora crassa
                Fusarium oxysporum
           Williopsis saturnus var. mrakii
                        |
                        |
                        | 2-nitropropane
                        | dioxygenase
                        |
                        v
                     Acetone
                        |
                        |
                        |
                        |
                        |
                        v
                  Intermediary
                   Metabolism
                     (KEGG)